Hexachlorocyclohexane (part 2 of 3)
Gadus morhua, Comparative Toxicogenomics Database, MeSH D001556

- [Aroclors co-treated with Hydrocarbons, Chlorinated co-treated with Hexachlorocyclohexane co-treated with Toxaphene co-treated with Chlordan] results in decreased expression of FNBP4 mRNA (PMID 37528559)
- [Aroclors co-treated with Hydrocarbons, Chlorinated co-treated with Hexachlorocyclohexane co-treated with Toxaphene co-treated with Chlordan] results in decreased expression of FTCD mRNA (PMID 37528559)
- [Aroclors co-treated with Hydrocarbons, Chlorinated co-treated with Hexachlorocyclohexane co-treated with Toxaphene co-treated with Chlordan] results in increased expression of FYCO1A mRNA (PMID 37528559)
- [Aroclors co-treated with Hydrocarbons, Chlorinated co-treated with Hexachlorocyclohexane co-treated with Toxaphene co-treated with Chlordan] results in increased expression of G3BP1 mRNA (PMID 37528559)
- [Aroclors co-treated with Hydrocarbons, Chlorinated co-treated with Hexachlorocyclohexane co-treated with Toxaphene co-treated with Chlordan] results in decreased expression of GALT mRNA (PMID 37528559)
- [Aroclors co-treated with Hydrocarbons, Chlorinated co-treated with Hexachlorocyclohexane co-treated with Toxaphene co-treated with Chlordan] results in decreased expression of GAMT mRNA (PMID 37528559)
- [Aroclors co-treated with Hydrocarbons, Chlorinated co-treated with Hexachlorocyclohexane co-treated with Toxaphene co-treated with Chlordan] results in increased expression of GCLC mRNA (PMID 37528559)
- [Aroclors co-treated with Hydrocarbons, Chlorinated co-treated with Hexachlorocyclohexane co-treated with Toxaphene co-treated with Chlordan] results in increased expression of GCN1 mRNA (PMID 37528559)
- [Aroclors co-treated with Hydrocarbons, Chlorinated co-treated with Hexachlorocyclohexane co-treated with Toxaphene co-treated with Chlordan] results in increased expression of GDI1 mRNA (PMID 37528559)
- [Aroclors co-treated with Hydrocarbons, Chlorinated co-treated with Hexachlorocyclohexane co-treated with Toxaphene co-treated with Chlordan] results in increased expression of GDPD1 mRNA (PMID 37528559)
- [Aroclors co-treated with Hydrocarbons, Chlorinated co-treated with Hexachlorocyclohexane co-treated with Toxaphene co-treated with Chlordan] results in increased expression of GFPT1 mRNA (PMID 37528559)
- [Aroclors co-treated with Hydrocarbons, Chlorinated co-treated with Hexachlorocyclohexane co-treated with Toxaphene co-treated with Chlordan] results in decreased expression of GKUP mRNA (PMID 37528559)
- [Aroclors co-treated with Hydrocarbons, Chlorinated co-treated with Hexachlorocyclohexane co-treated with Toxaphene co-treated with Chlordan] results in increased expression of GNPAT mRNA (PMID 37528559)
- [Aroclors co-treated with Hydrocarbons, Chlorinated co-treated with Hexachlorocyclohexane co-treated with Toxaphene co-treated with Chlordan] results in increased expression of GNSA mRNA (PMID 37528559)
- [Aroclors co-treated with Hydrocarbons, Chlorinated co-treated with Hexachlorocyclohexane co-treated with Toxaphene co-treated with Chlordan] results in increased expression of GNSB mRNA (PMID 37528559)
- [Aroclors co-treated with Hydrocarbons, Chlorinated co-treated with Hexachlorocyclohexane co-treated with Toxaphene co-treated with Chlordan] results in increased expression of GOLGA2 mRNA (PMID 37528559)
- [Aroclors co-treated with Hydrocarbons, Chlorinated co-treated with Hexachlorocyclohexane co-treated with Toxaphene co-treated with Chlordan] results in increased expression of GORASP1 mRNA (PMID 37528559)
- [Aroclors co-treated with Hydrocarbons, Chlorinated co-treated with Hexachlorocyclohexane co-treated with Toxaphene co-treated with Chlordan] results in decreased expression of GRAMD1C mRNA (PMID 37528559)
- [Aroclors co-treated with Hydrocarbons, Chlorinated co-treated with Hexachlorocyclohexane co-treated with Toxaphene co-treated with Chlordan] results in increased expression of GSPT1L mRNA (PMID 37528559)
- [Aroclors co-treated with Hydrocarbons, Chlorinated co-treated with Hexachlorocyclohexane co-treated with Toxaphene co-treated with Chlordan] results in decreased expression of GTF2B mRNA (PMID 37528559)
- [Aroclors co-treated with Hydrocarbons, Chlorinated co-treated with Hexachlorocyclohexane co-treated with Toxaphene co-treated with Chlordan] results in increased expression of HDAC1 mRNA (PMID 37528559)
- [Aroclors co-treated with Hydrocarbons, Chlorinated co-treated with Hexachlorocyclohexane co-treated with Toxaphene co-treated with Chlordan] results in decreased expression of HDHD2 mRNA (PMID 37528559)
- [Aroclors co-treated with Hydrocarbons, Chlorinated co-treated with Hexachlorocyclohexane co-treated with Toxaphene co-treated with Chlordan] results in increased expression of HEATR1 mRNA (PMID 37528559)
- [Aroclors co-treated with Hydrocarbons, Chlorinated co-treated with Hexachlorocyclohexane co-treated with Toxaphene co-treated with Chlordan] results in increased expression of HERPUD1 mRNA (PMID 37528559)
- [Aroclors co-treated with Hydrocarbons, Chlorinated co-treated with Hexachlorocyclohexane co-treated with Toxaphene co-treated with Chlordan] results in increased expression of HMGCS1 mRNA (PMID 37528559)
- [Aroclors co-treated with Hydrocarbons, Chlorinated co-treated with Hexachlorocyclohexane co-treated with Toxaphene co-treated with Chlordan] results in decreased expression of HSD17B14 mRNA (PMID 37528559)
- [Aroclors co-treated with Hydrocarbons, Chlorinated co-treated with Hexachlorocyclohexane co-treated with Toxaphene co-treated with Chlordan] results in increased expression of HSPA5 mRNA (PMID 37528559)
- [Aroclors co-treated with Hydrocarbons, Chlorinated co-treated with Hexachlorocyclohexane co-treated with Toxaphene co-treated with Chlordan] results in increased expression of HSPA9 mRNA (PMID 37528559)
- [Aroclors co-treated with Hydrocarbons, Chlorinated co-treated with Hexachlorocyclohexane co-treated with Toxaphene co-treated with Chlordan] results in decreased expression of HSPB7 mRNA (PMID 37528559)
- [Aroclors co-treated with Hydrocarbons, Chlorinated co-treated with Hexachlorocyclohexane co-treated with Toxaphene co-treated with Chlordan] results in increased expression of HSPD1 mRNA (PMID 37528559)
- [Aroclors co-treated with Hydrocarbons, Chlorinated co-treated with Hexachlorocyclohexane co-treated with Toxaphene co-treated with Chlordan] results in increased expression of HYOU1 mRNA (PMID 37528559)
- [Aroclors co-treated with Hydrocarbons, Chlorinated co-treated with Hexachlorocyclohexane co-treated with Toxaphene co-treated with Chlordan] results in increased expression of IARS1 mRNA (PMID 37528559)
- [Aroclors co-treated with Hydrocarbons, Chlorinated co-treated with Hexachlorocyclohexane co-treated with Toxaphene co-treated with Chlordan] results in increased expression of IFI30A mRNA (PMID 37528559)
- [Aroclors co-treated with Hydrocarbons, Chlorinated co-treated with Hexachlorocyclohexane co-treated with Toxaphene co-treated with Chlordan] results in decreased expression of IKBKB mRNA (PMID 37528559)
- [Aroclors co-treated with Hydrocarbons, Chlorinated co-treated with Hexachlorocyclohexane co-treated with Toxaphene co-treated with Chlordan] results in decreased expression of ILKAP mRNA (PMID 37528559)
- [Aroclors co-treated with Hydrocarbons, Chlorinated co-treated with Hexachlorocyclohexane co-treated with Toxaphene co-treated with Chlordan] results in increased expression of IMPDH1B mRNA (PMID 37528559)
- [Aroclors co-treated with Hydrocarbons, Chlorinated co-treated with Hexachlorocyclohexane co-treated with Toxaphene co-treated with Chlordan] results in decreased expression of INPP5B mRNA (PMID 37528559)
- [Aroclors co-treated with Hydrocarbons, Chlorinated co-treated with Hexachlorocyclohexane co-treated with Toxaphene co-treated with Chlordan] results in decreased expression of INTS3 mRNA (PMID 37528559)
- [Aroclors co-treated with Hydrocarbons, Chlorinated co-treated with Hexachlorocyclohexane co-treated with Toxaphene co-treated with Chlordan] results in increased expression of IPO4 mRNA (PMID 37528559)
- [Aroclors co-treated with Hydrocarbons, Chlorinated co-treated with Hexachlorocyclohexane co-treated with Toxaphene co-treated with Chlordan] results in decreased expression of ITFG2 mRNA (PMID 37528559)
- [Aroclors co-treated with Hydrocarbons, Chlorinated co-treated with Hexachlorocyclohexane co-treated with Toxaphene co-treated with Chlordan] results in decreased expression of ITK mRNA (PMID 37528559)
- [Aroclors co-treated with Hydrocarbons, Chlorinated co-treated with Hexachlorocyclohexane co-treated with Toxaphene co-treated with Chlordan] results in increased expression of ITPKA mRNA (PMID 37528559)
- [Aroclors co-treated with Hydrocarbons, Chlorinated co-treated with Hexachlorocyclohexane co-treated with Toxaphene co-treated with Chlordan] results in decreased expression of KHDC4 mRNA (PMID 37528559)
- [Aroclors co-treated with Hydrocarbons, Chlorinated co-treated with Hexachlorocyclohexane co-treated with Toxaphene co-treated with Chlordan] results in decreased expression of KIF7 mRNA (PMID 37528559)
- [Aroclors co-treated with Hydrocarbons, Chlorinated co-treated with Hexachlorocyclohexane co-treated with Toxaphene co-treated with Chlordan] results in increased expression of KPNB1 mRNA (PMID 37528559)
- [Aroclors co-treated with Hydrocarbons, Chlorinated co-treated with Hexachlorocyclohexane co-treated with Toxaphene co-treated with Chlordan] results in increased expression of LARS1B mRNA (PMID 37528559)
- [Aroclors co-treated with Hydrocarbons, Chlorinated co-treated with Hexachlorocyclohexane co-treated with Toxaphene co-treated with Chlordan] results in decreased expression of LCK mRNA (PMID 37528559)
- [Aroclors co-treated with Hydrocarbons, Chlorinated co-treated with Hexachlorocyclohexane co-treated with Toxaphene co-treated with Chlordan] results in decreased expression of LDHD mRNA (PMID 37528559)
- [Aroclors co-treated with Hydrocarbons, Chlorinated co-treated with Hexachlorocyclohexane co-treated with Toxaphene co-treated with Chlordan] results in decreased expression of LEPR mRNA (PMID 37528559)
- [Aroclors co-treated with Hydrocarbons, Chlorinated co-treated with Hexachlorocyclohexane co-treated with Toxaphene co-treated with Chlordan] results in increased expression of LIPEB mRNA (PMID 37528559)
- [Aroclors co-treated with Hydrocarbons, Chlorinated co-treated with Hexachlorocyclohexane co-treated with Toxaphene co-treated with Chlordan] results in increased expression of LMNB2 mRNA (PMID 37528559)
- [Aroclors co-treated with Hydrocarbons, Chlorinated co-treated with Hexachlorocyclohexane co-treated with Toxaphene co-treated with Chlordan] results in increased expression of LRPAP1 mRNA (PMID 37528559)
- [Aroclors co-treated with Hydrocarbons, Chlorinated co-treated with Hexachlorocyclohexane co-treated with Toxaphene co-treated with Chlordan] results in decreased expression of LRR1 mRNA (PMID 37528559)
- [Aroclors co-treated with Hydrocarbons, Chlorinated co-treated with Hexachlorocyclohexane co-treated with Toxaphene co-treated with Chlordan] results in decreased expression of MAN2C1 mRNA (PMID 37528559)
- [Aroclors co-treated with Hydrocarbons, Chlorinated co-treated with Hexachlorocyclohexane co-treated with Toxaphene co-treated with Chlordan] results in increased expression of MANF mRNA (PMID 37528559)
- [Aroclors co-treated with Hydrocarbons, Chlorinated co-treated with Hexachlorocyclohexane co-treated with Toxaphene co-treated with Chlordan] results in increased expression of MARS1 mRNA (PMID 37528559)
- [Aroclors co-treated with Hydrocarbons, Chlorinated co-treated with Hexachlorocyclohexane co-treated with Toxaphene co-treated with Chlordan] results in increased expression of MDH1AB mRNA (PMID 37528559)
- [Aroclors co-treated with Hydrocarbons, Chlorinated co-treated with Hexachlorocyclohexane co-treated with Toxaphene co-treated with Chlordan] results in increased expression of ME2 mRNA (PMID 37528559)
- [Aroclors co-treated with Hydrocarbons, Chlorinated co-treated with Hexachlorocyclohexane co-treated with Toxaphene co-treated with Chlordan] results in increased expression of MECR mRNA (PMID 37528559)
- [Aroclors co-treated with Hydrocarbons, Chlorinated co-treated with Hexachlorocyclohexane co-treated with Toxaphene co-treated with Chlordan] results in decreased expression of METTL14 mRNA (PMID 37528559)
- [Aroclors co-treated with Hydrocarbons, Chlorinated co-treated with Hexachlorocyclohexane co-treated with Toxaphene co-treated with Chlordan] results in decreased expression of MIA2 mRNA (PMID 37528559)
- [Aroclors co-treated with Hydrocarbons, Chlorinated co-treated with Hexachlorocyclohexane co-treated with Toxaphene co-treated with Chlordan] results in increased expression of MLEC mRNA (PMID 37528559)
- [Aroclors co-treated with Hydrocarbons, Chlorinated co-treated with Hexachlorocyclohexane co-treated with Toxaphene co-treated with Chlordan] results in increased expression of MOB1A mRNA (PMID 37528559)
- [Aroclors co-treated with Hydrocarbons, Chlorinated co-treated with Hexachlorocyclohexane co-treated with Toxaphene co-treated with Chlordan] results in increased expression of MPHOSPH10 mRNA (PMID 37528559)
- [Aroclors co-treated with Hydrocarbons, Chlorinated co-treated with Hexachlorocyclohexane co-treated with Toxaphene co-treated with Chlordan] results in increased expression of MRPL12 mRNA (PMID 37528559)
- [Aroclors co-treated with Hydrocarbons, Chlorinated co-treated with Hexachlorocyclohexane co-treated with Toxaphene co-treated with Chlordan] results in decreased expression of MRS2 mRNA (PMID 37528559)
- [Aroclors co-treated with Hydrocarbons, Chlorinated co-treated with Hexachlorocyclohexane co-treated with Toxaphene co-treated with Chlordan] results in increased expression of MTDH mRNA (PMID 37528559)
- [Aroclors co-treated with Hydrocarbons, Chlorinated co-treated with Hexachlorocyclohexane co-treated with Toxaphene co-treated with Chlordan] results in decreased expression of MTHFSD mRNA (PMID 37528559)
- [Aroclors co-treated with Hydrocarbons, Chlorinated co-treated with Hexachlorocyclohexane co-treated with Toxaphene co-treated with Chlordan] results in increased expression of MTR mRNA (PMID 37528559)
- [Aroclors co-treated with Hydrocarbons, Chlorinated co-treated with Hexachlorocyclohexane co-treated with Toxaphene co-treated with Chlordan] results in increased expression of MYBBP1A mRNA (PMID 37528559)
- [Aroclors co-treated with Hydrocarbons, Chlorinated co-treated with Hexachlorocyclohexane co-treated with Toxaphene co-treated with Chlordan] results in decreased expression of MYOG mRNA (PMID 37528559)
- [Aroclors co-treated with Hydrocarbons, Chlorinated co-treated with Hexachlorocyclohexane co-treated with Toxaphene co-treated with Chlordan] results in increased expression of NAPSA mRNA (PMID 37528559)
- [Aroclors co-treated with Hydrocarbons, Chlorinated co-treated with Hexachlorocyclohexane co-treated with Toxaphene co-treated with Chlordan] results in increased expression of NAT10 mRNA (PMID 37528559)
- [Aroclors co-treated with Hydrocarbons, Chlorinated co-treated with Hexachlorocyclohexane co-treated with Toxaphene co-treated with Chlordan] results in increased expression of NEU1 mRNA (PMID 37528559)
- [Aroclors co-treated with Hydrocarbons, Chlorinated co-treated with Hexachlorocyclohexane co-treated with Toxaphene co-treated with Chlordan] results in increased expression of NIFK mRNA (PMID 37528559)
- [Aroclors co-treated with Hydrocarbons, Chlorinated co-treated with Hexachlorocyclohexane co-treated with Toxaphene co-treated with Chlordan] results in decreased expression of NIT1 mRNA (PMID 37528559)
- [Aroclors co-treated with Hydrocarbons, Chlorinated co-treated with Hexachlorocyclohexane co-treated with Toxaphene co-treated with Chlordan] results in increased expression of NLE1 mRNA (PMID 37528559)
- [Aroclors co-treated with Hydrocarbons, Chlorinated co-treated with Hexachlorocyclohexane co-treated with Toxaphene co-treated with Chlordan] results in increased expression of NOC3L mRNA (PMID 37528559)
- [Aroclors co-treated with Hydrocarbons, Chlorinated co-treated with Hexachlorocyclohexane co-treated with Toxaphene co-treated with Chlordan] results in increased expression of NOD1 mRNA (PMID 37528559)
- [Aroclors co-treated with Hydrocarbons, Chlorinated co-treated with Hexachlorocyclohexane co-treated with Toxaphene co-treated with Chlordan] results in increased expression of NOP2 mRNA (PMID 37528559)
- [Aroclors co-treated with Hydrocarbons, Chlorinated co-treated with Hexachlorocyclohexane co-treated with Toxaphene co-treated with Chlordan] results in increased expression of NPC2 mRNA (PMID 37528559)
- [Aroclors co-treated with Hydrocarbons, Chlorinated co-treated with Hexachlorocyclohexane co-treated with Toxaphene co-treated with Chlordan] results in increased expression of NPM3 mRNA (PMID 37528559)
- [Aroclors co-treated with Hydrocarbons, Chlorinated co-treated with Hexachlorocyclohexane co-treated with Toxaphene co-treated with Chlordan] results in decreased expression of NR1H4 mRNA (PMID 37528559)
- [Aroclors co-treated with Hydrocarbons, Chlorinated co-treated with Hexachlorocyclohexane co-treated with Toxaphene co-treated with Chlordan] results in decreased expression of NT5C2B mRNA (PMID 37528559)
- [Aroclors co-treated with Hydrocarbons, Chlorinated co-treated with Hexachlorocyclohexane co-treated with Toxaphene co-treated with Chlordan] results in decreased expression of NT5DC2 mRNA (PMID 37528559)
- [Aroclors co-treated with Hydrocarbons, Chlorinated co-treated with Hexachlorocyclohexane co-treated with Toxaphene co-treated with Chlordan] results in increased expression of NUP205 mRNA (PMID 37528559)
- [Aroclors co-treated with Hydrocarbons, Chlorinated co-treated with Hexachlorocyclohexane co-treated with Toxaphene co-treated with Chlordan] results in decreased expression of OGT.1 mRNA (PMID 37528559)
- [Aroclors co-treated with Hydrocarbons, Chlorinated co-treated with Hexachlorocyclohexane co-treated with Toxaphene co-treated with Chlordan] results in increased expression of OPA1 mRNA (PMID 37528559)
- [Aroclors co-treated with Hydrocarbons, Chlorinated co-treated with Hexachlorocyclohexane co-treated with Toxaphene co-treated with Chlordan] results in increased expression of OSTM1 mRNA (PMID 37528559)
- [Aroclors co-treated with Hydrocarbons, Chlorinated co-treated with Hexachlorocyclohexane co-treated with Toxaphene co-treated with Chlordan] results in decreased expression of OTOR mRNA (PMID 37528559)
- [Aroclors co-treated with Hydrocarbons, Chlorinated co-treated with Hexachlorocyclohexane co-treated with Toxaphene co-treated with Chlordan] results in increased expression of OTUD6B mRNA (PMID 37528559)
- [Aroclors co-treated with Hydrocarbons, Chlorinated co-treated with Hexachlorocyclohexane co-treated with Toxaphene co-treated with Chlordan] results in increased expression of PA2G4B mRNA (PMID 37528559)
- [Aroclors co-treated with Hydrocarbons, Chlorinated co-treated with Hexachlorocyclohexane co-treated with Toxaphene co-treated with Chlordan] results in increased expression of PAPSS1 mRNA (PMID 37528559)
- [Aroclors co-treated with Hydrocarbons, Chlorinated co-treated with Hexachlorocyclohexane co-treated with Toxaphene co-treated with Chlordan] results in increased expression of PCNA mRNA (PMID 37528559)
- [Aroclors co-treated with Hydrocarbons, Chlorinated co-treated with Hexachlorocyclohexane co-treated with Toxaphene co-treated with Chlordan] results in increased expression of PDIA3 mRNA (PMID 37528559)
- [Aroclors co-treated with Hydrocarbons, Chlorinated co-treated with Hexachlorocyclohexane co-treated with Toxaphene co-treated with Chlordan] results in increased expression of PDIA4 mRNA (PMID 37528559)
- [Aroclors co-treated with Hydrocarbons, Chlorinated co-treated with Hexachlorocyclohexane co-treated with Toxaphene co-treated with Chlordan] results in increased expression of PDIA6 mRNA (PMID 37528559)
- [Aroclors co-treated with Hydrocarbons, Chlorinated co-treated with Hexachlorocyclohexane co-treated with Toxaphene co-treated with Chlordan] results in decreased expression of PDPR mRNA (PMID 37528559)
- [Aroclors co-treated with Hydrocarbons, Chlorinated co-treated with Hexachlorocyclohexane co-treated with Toxaphene co-treated with Chlordan] results in increased expression of PEA15 mRNA (PMID 37528559)
- [Aroclors co-treated with Hydrocarbons, Chlorinated co-treated with Hexachlorocyclohexane co-treated with Toxaphene co-treated with Chlordan] results in increased expression of PHACTR2 mRNA (PMID 37528559)
- [Aroclors co-treated with Hydrocarbons, Chlorinated co-treated with Hexachlorocyclohexane co-treated with Toxaphene co-treated with Chlordan] results in increased expression of PIGU mRNA (PMID 37528559)
- [Aroclors co-treated with Hydrocarbons, Chlorinated co-treated with Hexachlorocyclohexane co-treated with Toxaphene co-treated with Chlordan] results in decreased expression of PLA2G6 mRNA (PMID 37528559)
- [Aroclors co-treated with Hydrocarbons, Chlorinated co-treated with Hexachlorocyclohexane co-treated with Toxaphene co-treated with Chlordan] results in decreased expression of PLCE1 mRNA (PMID 37528559)
- [Aroclors co-treated with Hydrocarbons, Chlorinated co-treated with Hexachlorocyclohexane co-treated with Toxaphene co-treated with Chlordan] results in increased expression of PLD2 mRNA (PMID 37528559)
- [Aroclors co-treated with Hydrocarbons, Chlorinated co-treated with Hexachlorocyclohexane co-treated with Toxaphene co-treated with Chlordan] results in increased expression of PLK3 mRNA (PMID 37528559)
- [Aroclors co-treated with Hydrocarbons, Chlorinated co-treated with Hexachlorocyclohexane co-treated with Toxaphene co-treated with Chlordan] results in increased expression of PMPCA mRNA (PMID 37528559)
- [Aroclors co-treated with Hydrocarbons, Chlorinated co-treated with Hexachlorocyclohexane co-treated with Toxaphene co-treated with Chlordan] results in increased expression of POLR3A mRNA (PMID 37528559)
- [Aroclors co-treated with Hydrocarbons, Chlorinated co-treated with Hexachlorocyclohexane co-treated with Toxaphene co-treated with Chlordan] results in increased expression of POLR3B mRNA (PMID 37528559)
- [Aroclors co-treated with Hydrocarbons, Chlorinated co-treated with Hexachlorocyclohexane co-treated with Toxaphene co-treated with Chlordan] results in increased expression of POLR3C mRNA (PMID 37528559)
- [Aroclors co-treated with Hydrocarbons, Chlorinated co-treated with Hexachlorocyclohexane co-treated with Toxaphene co-treated with Chlordan] results in increased expression of PPARG mRNA (PMID 37528559)
- [Aroclors co-treated with Hydrocarbons, Chlorinated co-treated with Hexachlorocyclohexane co-treated with Toxaphene co-treated with Chlordan] results in decreased expression of PPAT mRNA (PMID 37528559)
- [Aroclors co-treated with Hydrocarbons, Chlorinated co-treated with Hexachlorocyclohexane co-treated with Toxaphene co-treated with Chlordan] results in increased expression of PPP5C mRNA (PMID 37528559)
- [Aroclors co-treated with Hydrocarbons, Chlorinated co-treated with Hexachlorocyclohexane co-treated with Toxaphene co-treated with Chlordan] results in increased expression of PRKCSH mRNA (PMID 37528559)
- [Aroclors co-treated with Hydrocarbons, Chlorinated co-treated with Hexachlorocyclohexane co-treated with Toxaphene co-treated with Chlordan] results in increased expression of PRMT5 mRNA (PMID 37528559)
- [Aroclors co-treated with Hydrocarbons, Chlorinated co-treated with Hexachlorocyclohexane co-treated with Toxaphene co-treated with Chlordan] results in increased expression of PRMT7 mRNA (PMID 37528559)
- [Aroclors co-treated with Hydrocarbons, Chlorinated co-treated with Hexachlorocyclohexane co-treated with Toxaphene co-treated with Chlordan] results in increased expression of PRPF19 mRNA (PMID 37528559)
- [Aroclors co-treated with Hydrocarbons, Chlorinated co-treated with Hexachlorocyclohexane co-treated with Toxaphene co-treated with Chlordan] results in increased expression of PRPS1B mRNA (PMID 37528559)
- [Aroclors co-treated with Hydrocarbons, Chlorinated co-treated with Hexachlorocyclohexane co-treated with Toxaphene co-treated with Chlordan] results in increased expression of PSAP mRNA (PMID 37528559)
- [Aroclors co-treated with Hydrocarbons, Chlorinated co-treated with Hexachlorocyclohexane co-treated with Toxaphene co-treated with Chlordan] results in decreased expression of PSD2 mRNA (PMID 37528559)
- [Aroclors co-treated with Hydrocarbons, Chlorinated co-treated with Hexachlorocyclohexane co-treated with Toxaphene co-treated with Chlordan] results in increased expression of PSMC4 mRNA (PMID 37528559)
- [Aroclors co-treated with Hydrocarbons, Chlorinated co-treated with Hexachlorocyclohexane co-treated with Toxaphene co-treated with Chlordan] results in increased expression of PSMD12 mRNA (PMID 37528559)
- [Aroclors co-treated with Hydrocarbons, Chlorinated co-treated with Hexachlorocyclohexane co-treated with Toxaphene co-treated with Chlordan] results in increased expression of PTPA mRNA (PMID 37528559)
- [Aroclors co-treated with Hydrocarbons, Chlorinated co-treated with Hexachlorocyclohexane co-treated with Toxaphene co-treated with Chlordan] results in decreased expression of PTPN21 mRNA (PMID 37528559)
- [Aroclors co-treated with Hydrocarbons, Chlorinated co-treated with Hexachlorocyclohexane co-treated with Toxaphene co-treated with Chlordan] results in increased expression of QARS1 mRNA (PMID 37528559)
